Candidate Homo sapiens genes, from OCR of the figure and alias matching: HMGB1, TLR2, TLR4, CXCR4, MYD88, TLR9

Caption: The release of HMGB1 protein and HMGB1 signaling pathways. The release mechanism of HMGB1 into the extracellular environment includes passive release and active release. In response to infections and injuries, HMGB1 can translocate outside the cell by passive release from damaged or necrotic cells or active secretion from activated immune cells. The interaction of HMGB1 with RAGE, TLR2, TLR4, and TLR9 transduces cellular signals through a common pathway that induces the NF-κB pathway. Then, activated NF-κB translocates to the nucleus and interacts with DNA as a p65/p50 heterodimer. HMGB1 also interacts with CXCL12/CXCR4 to activate the NF-κB pathway and induce chemotaxis and recruitment of inflammatory cells. The activated NF-κB pathway promotes nuclear HMGB1 acetylation and secretion. HMGB1 binding to RAGE could activate PPAR-γ, which could inhibit HMGB1-RAGE activation. The interaction of HMGB1 and TIM-3 induces the secretion of VEGF to promote tumor angiogenesis
Paper: High mobility group box 1 (HMGB1): a pivotal regulator of hematopoietic malignancies. Shunling Yuan, et al. J Hematol Oncol. 2020;13:91. PMC7359022, Fig. 2
Pathway figure: Release of HMGB1 protein and HMGB1 signaling pathways
